Relations of Homo sapiens MEF2C in Comparative Toxicogenomics Database, through Pathway Commons
Pathway Commons computed the links between genes from records about chemicals. Many just mean that two genes share a chemical or a treatment in the cited papers.

MEF2C has its expression controlled by IGF1R [PMID 23094148]; INS [PMID 28628672]; NOG [PMID 27188386]; SOD1 [PMID 27629361].
MEF2C has its state changed by SNCA [PMID 24290359].
MEF2C is affected by 17beta-estradiol [PMID 23094148]; 17beta-hydroxy-5alpha-androstan-3-one [PMID 18007998]; 2,2',5,5'-tetrachlorobiphenyl [PMID 36804509]; 3-isobutyl-1-methyl-7H-xanthine [PMID 28628672]; 5-aza-2'-deoxycytidine [PMID 19151715]; Aflatoxin B2 alpha [PMID 30157460]; Aroclor 1254 [PMID 16934159]; Arsenic [PMID 18414638, 25304211]; CGP 52608 [PMID 28238834]; FR900359 [PMID 37730182]; Resveratrol [PMID 12002526]; acadesine [PMID 15864539]; acrylamide [PMID 32763439]; aflatoxin B1 [PMID 22100608, 27153756]; all-trans-retinoic acid [PMID 21934132, 23724009, 33167477]; amiodarone [PMID 19774075]; amphotericin B [PMID 28534445]; aristolochic acid A [PMID 33212167]; benzo[a]pyrene [PMID 20064835, 21569818, 22228805, 27901495]; bisphenol A [PMID 18007998, 25181051, 28628672, 30816183, 30951980, 31830493 and 2 more]; cyclosporin A [PMID 20106945]; dexamethasone [PMID 28628672]; dimethyl sulfoxide [PMID 22105179]; dorsomorphin [PMID 27188386]; doxorubicin [PMID 11073966, 29803840].
MEF2C is affected by ethyl methanesulfonate [PMID 23649840]; formaldehyde [PMID 23649840]; indometacin [PMID 28628672]; isotretinoin [PMID 20436886]; isoxazoles [PMID 24290359]; lead(0) [PMID 28903495]; maneb [PMID 24290359]; metformin [PMID 15864539]; methyl methanesulfonate [PMID 23649840]; methylarsonous acid [PMID 23487506]; methylmercury chloride [PMID 28001369]; ozone [PMID 26035830]; panobinostat [PMID 26272509, 27188386]; paracetamol [PMID 29067470]; paraquat [PMID 24290359]; phenylmercury acetate [PMID 26272509, 27188386]; rofecoxib [PMID 17070997]; streptozocin; temozolomide [PMID 31758290]; trichostatin A [PMID 24935251, 26272509, 27188386]; triclosan [PMID 30510588]; valproic acid [PMID 19101580, 23179753, 24383497, 24935251, 26272509, 27188386 and 3 more]; vorinostat [PMID 26272509, 27188386].
MEF2C is in a complex with RORA.